MNXR202824: reaction in the MetaNetX namespace

Reaction: N-(acetyl)-sphing-4-enine (MNXM1107513) + a 1,2-diacyl-sn-glycero-3-phospho-(1'-sn-glycerol) (MNXM1364377) = 1-O-acyl-N-(acetyl)-sphing-4-enine (MNXM150100) + 2-acyl-sn-glycero-3-phospho-(1'-sn-glycerol) (MNXM150473)
Not balanced or not checked.

The same reaction in each source database:
- Rhea 78359: a 1,2-diacyl-sn-glycero-3-phospho-(1'-sn-glycerol) + N-(acetyl)-sphing-4-enine = 2-acyl-sn-glycero-3-phospho-(1'-sn-glycerol) + 1-O-acyl-N-(acetyl)-sphing-4-enine
